EC 4.1.1.23: orotidine-5'-phosphate decarboxylase (BRENDA) (part 4 of 6)
Reaction: orotidine 5'-phosphate = UMP + CO2
Function in Plasmodium falciparum: metabolism (orotate phosphoribosyltransferase (OPRT) and orotidine 5'-monophosphate decarboxylase (OMPDC) from the human malaria parasite Plasmodium falciparum, the fifth and sixth enzyme of the de novo biosynthetic pathway, form a multienzyme complex. The complex physically exists as heterotetrameric (OPRT)2(OMPDC)2 complex containing two subunits each of OPRT and OMPDC, and has catalytic kinetic advantages over the monofunctional enzyme) [Imprasittichail 2014]; protein-protein interaction in the (OPRT)2(OMPDC)2 enzyme complex by bifunctional chemical cross-linker, liquid chromatography-mass spectrometric analysis and homology modeling, structural models for the protein-protein interaction of the heterotetrameric (OPRT)2(OMPDC)2 multienzyme complex are proposed, allosteric control in protein-protein-interactions [Imprasittichail 2014]; evolution (fusion of the last two enzymes in the pyrimidine biosynthetic pathway in the inversed order by having a C-terminal orotate phosphoribosyltransferase (OPRT) and an N-terminal orotidine 5'-monophosphate decarboxylase (OMPDC), as OMPDC-OPRT, are described in many organisms. During evolution a gene fusion (i.e., the new gene coding for hybrid protein) is the immediate form between a stand-alone gene of a monofunctional enzyme and a gene fission of multienzyme complex (i.e., single gene from multiple smaller coding segments) responsible for protein-protein interaction, in response to different allosteric controls) [Paojinda 2018]
Variants in Plasmodium falciparum: construction of a chimeric fusion enzyme from the last two enzymes in the pyrimidine biosynthetic pathway in the inversed order by having a C-terminal orotate phosphoribosyltransferase (OPRT) and an N-terminal orotidine 5'-monophosphate decarboxylase (OMPDC) as OMPDC-OPRT in Plasmodium falciparum, the chimeric mutant acts as a bifunctional enzyme. The activitiy, although unstable, is stabilized by the substrate and product during purification and long-term storage. The kcat is selectively enhanced up to three orders of magnitude, while the Km is not much affected and remains at low micromolar levels when compared to the monofunctional enzymes. The fusion of the two enzymes creates a super-enzyme with perfect catalytic power and more flexibility [Paojinda 2018]
Subunits in Plasmodium falciparum: multimer (orotate phosphoribosyltransferase and orotidine 5'-monophosphate decarboxylase form a multienzyme complex with two subunits each of orotate phosphoribosyltransferase and orotidine 5'-monophosphate decarboxylase (38000 Da per subunit, determined by SDS-PAGE)) [Krungkrai 2004]; orotate phosphoribosyltransferase and orotidine 5'-monophosphate decarboxylase exist as multienzyme complex [Krungkrai 2005]; dimer (2 * 38000, active recombinant enzyme, SDS-PAGE) [Krungkrai 2006, Tokuoka 2008]; homodimer [Tokuoka 2008, Langley 2008]; structure-activity analysis, overview [Tokuoka 2008]; dimer [Meza-Avina 2008]; homodimer (2 * 33000, recombinant His-tagged enzyme, SDS-PAGE) [Imprasittichail 2014]; structure analysis, homology modeling [Imprasittichail 2014]; dimer (2 * 33000, OPRT subunits, + 2 * 38000, OMPDC subunits, SDS-PAGE) [Paojinda 2018]; three-dimensional structure of the bifunctional OMPDC-OPRT (residues 1-323 and 324-604, respectively) is predicted using the crystal structure of Leishmania donovani UMPS (PDB ID 3QW4) as template with OMPDC (residues 1-323) and OPRT (residues 387-604) in which residues 324-386 are not present in the homology model [Paojinda 2018]
Molecular weight in Plasmodium falciparum: 14000 Da (multienzyme complex of orotate phosphoribosyltransferase and orotidine 5'-monophosphate decarboxylase with two subunits each of orotate phosphoribosyltransferase and orotidine 5'-monophosphate decarboxylase) [Krungkrai 2004]; 38000 Da (2 * 38000, active recombinant enzyme, SDS-PAGE) [Krungkrai 2006]; 76000 Da (active recombinant enzyme, gel filtration) [Krungkrai 2006, Tokuoka 2008]; 38000 Da (monomer, determined by SDS-PAGE) [Tokuoka 2008]; 76000 Da (homodimer) [Tokuoka 2008]; 38000 Da (subunit, determined by SDS-PAGE) [Langley 2008]; 76000 Da (determined by gel filtration) [Langley 2008]; 39850 Da [Poduch 2008]; 76000 Da (recombinant His-tagged enzyme, gel filtration) [Imprasittichail 2014]; 158000 Da (recombinant bifunctional OMPDC-OPRT enzyme, gel filtration) [Paojinda 2018]
pH optimum in Plasmodium falciparum: 7.5 (assay at) [Bello 2007]; 7.2 (activity assay) [Langley 2008]; 7.4 (activity assay) [Poduch 2008]; 7.5 (activity assay) [Bello 2008]
Temperature optimum in Plasmodium falciparum: 22 °C (assay at room temperature) [Bello 2007]; 37 °C (activity assay) [Langley 2008, Poduch 2008, Bello 2008]; 38 °C (assay at) [Imprasittichail 2014]
Storage in Plasmodium falciparum: 4°C, purified recombinant bifunctional enzyme, stability property of both domains in the bifunctional enzyme in the absence or presence of 0.5 mM PRPP and 0.5 mM UMP: half-life of the OPRT activity is about 3-4 days and 3 weeks, respectively. The OMPDC activity is much more stable with half-life of about 3-4 weeks. 90% of the bifunctional protein, stored for 4 weeks, remains as a bifunctional protein band in SDS-PAGE and image analyses [Paojinda 2018]
Crystal structure in Plasmodium falciparum: purified recombinant enzyme, seeding method in a hanging drop, 20°C, 10 mg/ml protein in in 50 mM Tris-HCl, pH 8.0, containing 300 mM NaCl and 5 mM dithiothreitol, method optimization, X-ray diffraction structure determination and analysis at 2.7 A resolution [Krungkrai 2006]; apo, substrate or product-complex forms of OMPDC, X-ray diffraction structure determination and anaylsis at 2.65-2.7 A [Tokuoka 2008]; the crystal structures of the apo form of OMPDC, and in complex with OMP and UMP are resolved at resolutions of 2.7, 2.65 and 2.65 A, respectively [Tokuoka 2008]; the structure of PfODCase is solved to a resolution of 1.5418 A [Langley 2008]; the crystal structures of Plasmodium falciparum ODCase in complex with 6-I-UMP, 6-N3-UMP and 6-NH2-UMP are solved at resolutions of 1.95, 1.90 and 1.8 A, respectively [Bello 2008]; hanging drop vapor diffusion method, using 100 mM Tris-HCl, pH 8.4, 2.12 M ammonium sulfate (enzyme in complex with barbiturate ribonucleoside-5'-monophosphate and 1-(5-monophosphoryl-beta-D-ribofuranos-1-yl)-5-cyanouracil) or using 100 mM Tris-HCl, pH 8.4, 1.4 M ammonium sulfate (enzyme in complex with pyrazofurin-5'-monophosphate) [Meza-Avina 2010]; in complex with inhibitor 4-(2-hydroxy-4-methoxyphenyl)-4-oxobutanoic acid, to 2.1 A resolution. The inhibitor molecule occupies a part of the active site that overlaps with the phosphate-binding region in the OMP- or UMP-bound complexes. The carboxyl group of the inhibitor causes a dramatic movement of the L1 and L2 loops that play a role in the recognition of the substrate and product molecules [Takashima 2012]
Cloning in Plasmodium falciparum: expression in Escherichia coli as a monofunctional enzyme form [Krungkrai 2005]; functional enzyme expression in Escherichia coli [Krungkrai 2006, Tokuoka 2008]; into the vector pTrcHis-TOPO for expression in Escherichia coli TOP10 cells [Tokuoka 2008]; expression of His-tagged enzyme in Escherichia coli strain BL21(DE3) [Bello 2007]; into the vector pET3d for expression in Escherichia coli cells [Langley 2008]; gene OMPDC, recombinant expression of His-tagged enzyme in Escherichia coli [Imprasittichail 2014]; functional recombinant expression of the His-tagged chimeric fusion enzyme in Escherichia coli [Paojinda 2018]
Purification in Plasmodium falciparum: functional recombinant enzyme 300fold from Escherichia coli by nickel affinity chromatography and gel filtration [Krungkrai 2006, Tokuoka 2008]; using a Ni2+-nitrilotriacetic acid-agarose affinity and a Superdex-75 column [Tokuoka 2008]; recombinant His-tagged enzyme from Escherichia coli strain BL21(DE3) by nickel affinity chromatography and ultrafiltration [Bello 2007]; using a Ni-NTA agarose column, the polyhistidine tag is removed with thrombin, the cleaved protein is further purified using a POROS-HS cation exchange and a Superdex-200 size-exclusion column [Langley 2008]; recombinant His-tagged enzyme from Escherichia coli by nickel affinity chromatography and gel filtration [Imprasittichail 2014]; recombinant His-tagged chimeric fusion enzyme from Escherichia coli by nickel affinity and anion exchange chromatography to near homogeneity [Paojinda 2018]
Application in Plasmodium falciparum: medicine (orotidine 5-monophosphate decarboxylase of Plasmodium falciparum could be a target for the development of antimalarial drugs) [Tokuoka 2008]
Names used in Plasmodium falciparum: OMPDC [Krungkrai 2004, Krungkrai 2006, Tokuoka 2008, Imprasittichail 2014, Paojinda 2018]; Orotidine 5'-monophosphate decarboxylase [Krungkrai 2004, Krungkrai 2005, Langley 2008, Bello 2008, Meza-Avina 2008, Imprasittichail 2014, Paojinda 2018]; PfOMPDC [Krungkrai 2005, Tokuoka 2008]; OMP decarboxylase [Krungkrai 2006, Tokuoka 2008]; orotidine 5-monophosphate decarboxylase [Krungkrai 2006, Tokuoka 2008, Bello 2007]; ODCase [Bello 2007, Poduch 2008, Bello 2008, Meza-Avina 2008, Kotra 2008, Meza-Avina 2010, Purohit 2012]; PfODCase [Langley 2008]; Orotidine monophosphate decarboxylase [Poduch 2008, Bello 2008]; Orotidine-5'-monophosphate decarboxylase [Kotra 2008, Meza-Avina 2010]; cf. EC 2.4.2.10 [Paojinda 2018]

Protein in Homo sapiens: studied in [Brown 1975, Poduch 2008, Meza-Avina 2008, Kotra 2008, Meza-Avina 2010, Lewis 2011, Huang 2011]; bifunctional UMP synthase contains activities of EC 2.4.2.10 and EC 4.1.1.23 [Jones 1992, Yablonski 1996]; UMPS (P11172) [Wittmann 2007, Wittmann 2008, Purohit 2012]
Natural substrates and products in Homo sapiens: Orotidine 5'-phosphate -> UMP + CO2 (UMP synthase is a bifunctional enzyme that catalyzes the penultimate and last steps in the de novo biosynthesis of UMP, the bifunctional enzyme combines the orotate phosphoribosyltransferase and the orotidine-5'-monophosphate decarboxylase activities on a single polypeptide chain) [Wittmann 2007]; Orotidine 5'-phosphate -> UMP + CO2 [Poduch 2008, Meza-Avina 2008, Kotra 2008, Wittmann 2008, Huang 2011]
Substrates and products in Homo sapiens: Orotidine 5'-phosphate -> UMP + CO2 [Brown 1975, Jones 1992, Yablonski 1996, Meza-Avina 2010, Lewis 2011]; Orotidine 5'-phosphate -> UMP + CO2 (the decarboxylase shows an extremely fast rate acceleration) [Wittmann 2007]; 6-cyanouridine 5'-monophosphate -> 6-hydroxyuridine 5'-monophosphate + CN- (pseudohydrolysis process) [Kotra 2008]; orotidine 5'-phosphate + H+ -> UMP + CO2 [Lewis 2011]; 6-cyano-UMP + H2O -> beta-D-ribofuranosylbarbiturate 5'-monophosphate + CN- (hydrolysis) [Huang 2011]
Cofactors in Homo sapiens: no cofactor required [Wittmann 2007]
Metals and ions in Homo sapiens: no metal ion required [Wittmann 2007]
Inhibitors (-) in Homo sapiens: potassium phosphate [Brown 1975]; AMP [Poduch 2008]; CMP [Poduch 2008]; dAMP [Poduch 2008]; IMP [Poduch 2008]; TMP [Poduch 2008]; UMP [Poduch 2008, Wittmann 2008, Purohit 2012]; XMP [Poduch 2008]; 6-aminouridine 5'-monophosphate [Meza-Avina 2008, Kotra 2008]; 6-azauridine 5'-monophosphate [Meza-Avina 2008]; 6-cyanouridine 5'-monophosphate [Meza-Avina 2008, Kotra 2008]; 6-iodouridine 5'-monophosphate [Meza-Avina 2008, Kotra 2008]; 6-thiocarboxamidouridine 5'-monophosphate [Meza-Avina 2008]; barbituric acid ribonucleoside 5'-monophosphate [Meza-Avina 2008]; pyrazofurin 5'-monophosphate [Meza-Avina 2008]; xanthosine 5'-monophosphate [Meza-Avina 2008]; 6-azidouridine 5'-monophosphate [Kotra 2008]; 5-bromo-UMP [Wittmann 2008]; 5-fluoro-UMP [Wittmann 2008]; 5-iodo-UMP [Wittmann 2008]; 6-hydroxymethyl-UMP [Wittmann 2008]; 6-iodo-UMP [Wittmann 2008]; 5-cyano-UMP (poor inhibition) [Meza-Avina 2010]; barbiturate ribonucleoside 5'-monophosphate (very potent inhibitor) [Meza-Avina 2010]; nifedipine (competitive inhibition) [Meza-Avina 2010]; nimodipine (competitive inhibition) [Meza-Avina 2010]; pyrazofurin (also known as pyrazomycin, potent inhibitor) [Meza-Avina 2010]; pyrazofurin-5'-monophosphate (slow tight binding inhibitor) [Meza-Avina 2010]; 2'-deoxy-2'-fluoro-6-iodo-beta-D-uridine 5'-O-monophosphate [Lewis 2011]; 2'-deoxy-2'-fluoro-6-iodo-UMP [Lewis 2011]; 2'-deoxy-2'-fluoro-beta-D-arabinofuranosyl-cytosine [Lewis 2011]; 5-cyano-2'-deoxy-2'-fluoro-beta-D-uridine 5'-O-monophosphate [Lewis 2011]; 6-amido-2'-deoxy-2'-fluoro-beta-D-uridine 5'-O-monophosphate (poor inhibitor) [Lewis 2011]; 6-amino-5-fluorouridine (competitive inhibition at submicromolar concentrations) [Lewis 2011]; 6-azauridine (potent inhibitor) [Lewis 2011]; 6-azido-2'-deoxy-2'-fluoro-beta-D-uridine 5'-O-monophosphate [Lewis 2011]; 6-azido-5-fluorouridine (irreversible inhibitor) [Lewis 2011]; 6-azido-UMP [Lewis 2011]; 6-cyano-2'-deoxy-2'-fluoro-beta-D-uridine 5'-O-monophosphate (reversible inhibitor) [Lewis 2011]; 6-cyanouridine [Lewis 2011]; 6-hydroxyuridine (potent inhibitor) [Lewis 2011]; 6-iodouridine [Lewis 2011]; 6-thiocarboxamidouridine (potent inhibitor) [Lewis 2011]; clevudine [Lewis 2011]; gemcitabine [Lewis 2011]; nifedipine (competitive inhibitor) [Lewis 2011]; nimodipine (competitive inhibitor) [Lewis 2011]; pyrazofurin (potent inhibitor) [Lewis 2011]; Xanthosine (potent inhibitor) [Lewis 2011]; beta-D-ribofuranosylbarbiturate 5'-monophosphate (potent inhibitor) [Huang 2011]
Inhibitors (-) in Homo sapiens: (5-(4-amino-3-oxido-2-oxopyrimidin-1-yl)-3,4-dihydroxyoxolan-2-yl)-methyl dihydrogen phosphate (i.e. CMP-N3-oxide) [Purohit 2012]; CMP (weak inhibitor) [Purohit 2012]
Ki in Homo sapiens: 0.0007 mM for XMP [Poduch 2008]; 0.22 mM for UMP [Poduch 2008]; 1.4 mM for CMP [Poduch 2008]; 4.3 mM for AMP [Poduch 2008]; 7.2 mM for IMP [Poduch 2008]; 7.4 mM for dAMP [Poduch 2008]; 8.7 mM for TMP [Poduch 2008]; 0.000017 mM for pyrazofurin-5'-monophosphate (in 50 mM Tris (pH 7.5), 20 mM dithiothreitol, and 40 mM NaCl, at 22°C) [Meza-Avina 2010]; 0.204 mM for 6-cyanouridine (in 50 mM Tris, pH 7.5, 20 mM dithiothreitol, and 40 mM NaCl, at 55°C) [Lewis 2011]; 0.759 mM for 5-cyano-2'-deoxy-2'-fluoro-beta-D-uridine 5'-O-monophosphate (in 50 mM Tris, pH 7.5, 20 mM dithiothreitol, and 40 mM NaCl, at 55°C) [Lewis 2011]; 2 mM for 6-cyano-2'-deoxy-2'-fluoro-beta-D-uridine 5'-O-monophosphate (Ki above 2 mM, in 50 mM Tris, pH 7.5, 20 mM dithiothreitol, and 40 mM NaCl, at 55°C) [Lewis 2011]; 4 mM for 6-amido-2'-deoxy-2'-fluoro-beta-D-uridine 5'-O-monophosphate (Ki above 4 mM, in 50 mM Tris, pH 7.5, 20 mM dithiothreitol, and 40 mM NaCl, at 55°C) [Lewis 2011]; 0.028 mM for (5-(4-amino-3-oxido-2-oxopyrimidin-1-yl)-3,4-dihydroxyoxolan-2-yl)-methyl dihydrogen phosphate (pH 7.5, 22°C) [Purohit 2012]; 0.22 mM for UMP (pH 7.5, 22°C) [Purohit 2012]; 1.4 mM for CMP (pH 7.5, 22°C) [Purohit 2012]
IC50 in Homo sapiens: 0.01 mM for 6-iodo-UMP (pseudo-IC50 value IUMP is a covalent inhibitor) [Wittmann 2008]; 0.1 mM for 5-bromo-UMP [Wittmann 2008]; 0.25 mM for 5-iodo-UMP [Wittmann 2008]; 0.32 mM for 5-fluoro-UMP [Wittmann 2008]; 0.4 mM for UMP [Wittmann 2008]; 0.45 mM for 6-hydroxymethyl-UMP (no complete inhibition) [Wittmann 2008]
KM in Homo sapiens: 0.0006 mM for orotidine 5'-phosphate (tetrameric enzyme form) [Brown 1975]; 0.003 mM for orotidine 5'-phosphate (dimeric enzyme form) [Brown 1975]; 0.025 mM for orotidine 5'-phosphate (monomeric enzyme form) [Brown 1975]; 0.000295 mM for orotidine 5'-phosphate (orotidine-5'-phosphate decarboxylase domain of the bifunctional enzyme UMP synthase) [Yablonski 1996]; 0.0017 mM for orotidine 5'-phosphate [Poduch 2008]; 0.0166 mM for orotidine 5'-phosphate [Wittmann 2008]; 0.0017 mM for orotidine 5'-phosphate (in 50 mM Tris (pH 7.5), 20 mM dithiothreitol, and 40 mM NaCl, at 22°C) [Meza-Avina 2010]
kcat in Homo sapiens: 8.1 s-1 for orotidine 5'-phosphate [Poduch 2008]; 0.75 s-1 for orotidine 5'-phosphate [Wittmann 2008]
Specific activity in Homo sapiens: 0.0017 µmol/min/mg [Brown 1975]
Source tissue in Homo sapiens: erythrocyte [Brown 1975]
Subunits in Homo sapiens: dimer [Meza-Avina 2008]; homodimer [Wittmann 2008]
Molecular weight in Homo sapiens: 62000 Da (monomeric enzyme form, gel filtration) [Brown 1975]; 115000 Da (dimeric enzyme form, gel filtration) [Brown 1975]; 250000 Da (tetrameric enzyme form, gel filtration) [Brown 1975]; 31710 Da [Poduch 2008]
pH optimum in Homo sapiens: 7.5 (activity assay) [Poduch 2008]; 7.4 (activity assay) [Wittmann 2008]
Temperature optimum in Homo sapiens: 37 °C (activity assay) [Poduch 2008]; 25 °C (activity assay) [Wittmann 2008]
Thermal stability in Homo sapiens: 55 °C (1 min: 60% loss of the activity of the monomeric form, 10% loss of activity of the tetrameric form) [Brown 1975]; 25 °C (orotidine-5'-phosphate decarboxylase activity of UMP synthase, at low protein concentrations remains constant for 40 min) [Yablonski 1996]
Stability in Homo sapiens: conversion of the monomer to higher molecular weight forms is associated with increased stability [Brown 1975]
Storage in Homo sapiens: -15°C, storage of the high molecular weight forms in presence of 0.15 mM oxipurinol prevents the spontaneous dissociation which occures when these forms are stored in 50 mM potassium phosphate, pH 7.4 [Brown 1975]
Crystal structure in Homo sapiens: purified detagged recombinant enzyme, 5 mg/ml protein in 20 mM HEPES-NaOH, pH 7.4, sitting-drop setup, mixing with 0.1 M Tris-HCl, pH 8.0, and 1.8 M (NH4)2SO4 in a 1:1 ratio at 22°C, cryoprotection with 20%v/v glycerol in mother liquor, X-ray diffraction structure determination and analysis at 1.85-1.92 A resolution, molecular replacement using data from a highly twinned monoclinic crystal, pseudo-merohedrally twinned crystals, overview [Wittmann 2007]; nine crystal structures of human OMPD in complex with substrate, product and nucleotide inhibitors are described [Wittmann 2008]; hanging drop vapor diffusion method, using 100 mM Tris-HCl, pH 8.4, 2.12 M ammonium sulfate (enzyme in complex with barbiturate ribonucleoside-5'-monophosphate and 1-(5-monophosphoryl-beta-D-ribofuranos-1-yl)-5-cyanouracil) or using 100 mM Tris-HCl, pH 8.4, 1.4 M ammonium sulfate (enzyme in complex with pyrazofurin-5'-monophosphate) [Meza-Avina 2010]; hanging drop vapor diffusion method [Lewis 2011]; crystal structure in complex with inhibitor (5-(4-amino-3-oxido-2-oxopyrimidin-1-yl)-3,4-dihydroxyoxolan-2-yl)-methyl dihydrogen phosphate. Compared to cytosin, the pyrimidine portion exhibits changes in the atomic arrangement. The oxygen atom migrates from N3 to N4 or the C5 position of the cytosine ring. These rearranged nucleotides are each bound to the enzyme in a 2?-endo,syn conformation [Purohit 2012]
Cloning in Homo sapiens: expression of His6-tagged GST-fusion enzyme, containing a tobacco etch virus protease site between His6-GST and the target protein, in Escherichia coli [Wittmann 2007]; into the vector pET15b for expression in Escherichia coli BL21 cells [Poduch 2008]
Purification in Homo sapiens: partial [Brown 1975]; recombinant His6-tagged enzyme from Escherichia coli by nickel affinity chromatography, gel filtration, and ultrafiltration [Wittmann 2007]; using a Ni and a gel filtration column, the His6-tag is removed by thrombin digestion [Poduch 2008]
Application in Homo sapiens: pharmacology (human UMP synthase enzyme may be a potential cancer drug target) [Wittmann 2007]
Names used in Homo sapiens: OMP decarboxylase [Wittmann 2007]; OMPD [Wittmann 2007, Wittmann 2008]; orotidine-5-monophosphate decarboxylase [Wittmann 2007]; UMP synthase [Wittmann 2007]; ODCase [Poduch 2008, Meza-Avina 2008, Kotra 2008, Meza-Avina 2010, Lewis 2011, Huang 2011, Purohit 2012]; Orotidine monophosphate decarboxylase [Poduch 2008]; Orotidine 5'-monophosphate decarboxylase [Meza-Avina 2008, Lewis 2011, Huang 2011]; Orotidine-5'-monophosphate decarboxylase [Kotra 2008, Wittmann 2008, Meza-Avina 2010]; orotidine-5'-phosphate decarboxylase [Wittmann 2008]; OMPDCase [Lewis 2011]

Protein in Escherichia coli: harboring the cloned pyrF gene on the multicopy plasmid pDK26 [Donovan 1983]; studied in [Miller 2002, Harris 2000, Harris 2002, Meza-Avina 2008, Wepukhulu 2008, Yuan 2011]
Reaction and mechanism in Escherichia coli: orotidine 5'-phosphate = UMP + CO2 (mechanism) [Miller 2002]; orotidine 5'-phosphate = UMP + CO2 (catalytic mechanism) [Harris 2000]
Natural substrates and products in Escherichia coli: Orotidine 5'-phosphate -> UMP + CO2 [Miller 2002, Meza-Avina 2008, Wepukhulu 2008]; Orotidine 5'-phosphate -> UMP + CO2 (catalyzes the last step in the de novo synthesis of UMP) [Harris 2000]; Orotidine 5'-phosphate -> UMP + CO2 (last step in the de novo synthesis of pyrimidine nucleotides) [Harris 2002]
Substrates and products in Escherichia coli: Orotidine 5'-phosphate -> UMP + CO2 [Donovan 1983, Yuan 2011]; Orotidine 5'-phosphate -> UMP + CO2 (mechanism, enzyme structure) [Miller 2002]; 4-Thioorotidine 5'-phosphate -> 4-Thiouridine 5'-phosphate + CO2 (partially active substrate) [Harris 2000]; Orotidine 5'-phosphate -> UMP + CO2 (catalytic mechanism, role of Lys-93 in catalysis, enzyme structure) [Harris 2000]; Orotidine 5'-phosphate -> UMP + CO2 (enzyme/active site structure, contains two independently functioning active sites, binding of the phosphoryl group of the substrate is essential for the catalytic function, induced fit mechanism) [Harris 2002]
Cofactors in Escherichia coli: no cofactor requirement [Harris 2000]; no cofactors [Harris 2002]
Metals and ions in Escherichia coli: no metal ion requirement [Harris 2000]; no metals [Harris 2002]
Inhibitors (-) in Escherichia coli: 1-(5'-phospho-beta-D-ribofuranosyl)barbituric acid (mode of binding) [Harris 2000]; UMP (weak inhibitor) [Harris 2000]; 1-(5'-phospho-beta-D-ribofuranosyl)barbituric acid [Harris 2002]; 6-aminouridine 5'-monophosphate [Meza-Avina 2008]; 6-azauridine 5'-monophosphate [Meza-Avina 2008]; 6-cyanouridine 5'-monophosphate [Meza-Avina 2008]; 6-iodouridine 5'-monophosphate [Meza-Avina 2008]; 6-thiocarboxamidouridine 5'-monophosphate [Meza-Avina 2008]; barbituric acid ribonucleoside 5'-monophosphate [Meza-Avina 2008]; pyrazofurin 5'-monophosphate [Meza-Avina 2008]; xanthosine 5'-monophosphate [Meza-Avina 2008]
Ki in Escherichia coli: 0.00001 mM for 1-(5'-phospho-beta-D-ribofuranosyl)barbituric acid (below) [Harris 2000]; 0.5 mM for UMP [Harris 2000]
KM in Escherichia coli: 0.006 mM for orotidine 5'-phosphate [Donovan 1983]; 0.001 mM for orotidine 5'-phosphate (pH 7, increases to either side of pH 7) [Harris 2000]; 0.0002 mM for orotidine 5'-phosphate (mutant T80S, pH 7.2, 25°C) [Yuan 2011]; 0.0012 mM for orotidine 5'-phosphate (mutant Q201H, pH 7.2, 25°C) [Yuan 2011]; 0.0028 mM for orotidine 5'-phosphate (wild-type, pH 7.2, 25°C) [Yuan 2011]; 0.0032 mM for orotidine 5'-phosphate (mutant D22G, pH 7.2, 25°C) [Yuan 2011]; 0.0041 mM for orotidine 5'-phosphate (mutant D76C, pH 7.2, 25°C) [Yuan 2011]; 0.005 mM for orotidine 5'-phosphate (mutant V167N, pH 7.2, 25°C) [Yuan 2011]; 0.0053 mM for orotidine 5'-phosphate (mutant L130M, pH 7.2, 25°C) [Yuan 2011]; 0.036 mM for orotidine 5'-phosphate (mutant D71C, pH 7.2, 25°C) [Yuan 2011]
kcat in Escherichia coli: very proficient enzyme [Harris 2000]; 2-8 s-1 for orotidine 5'-phosphate (pH 7, constant above pH 7, declines below pH 7) [Harris 2000]; 0.5 s-1 for orotidine 5'-phosphate (mutant D71C, pH 7.2, 25°C) [Yuan 2011]; 0.7 s-1 for orotidine 5'-phosphate (mutant D76C, pH 7.2, 25°C) [Yuan 2011]; 3.2 s-1 for orotidine 5'-phosphate (mutant T80S, pH 7.2, 25°C) [Yuan 2011]; 13.7 s-1 for orotidine 5'-phosphate (mutant Q201H, pH 7.2, 25°C) [Yuan 2011]; 14.4 s-1 for orotidine 5'-phosphate (mutant D22G, pH 7.2, 25°C) [Yuan 2011]; 27 s-1 for orotidine 5'-phosphate (mutant L130M, pH 7.2, 25°C) [Yuan 2011]; 29.7 s-1 for orotidine 5'-phosphate (mutant V167N, pH 7.2, 25°C) [Yuan 2011]; 42 s-1 for orotidine 5'-phosphate (wild-type, pH 7.2, 25°C) [Yuan 2011]
kcat/KM in Escherichia coli: 14 mM-1 s-1 for orotidine 5'-phosphate (mutant D71C, pH 7.2, 25°C) [Yuan 2011]; 170 mM-1 s-1 for orotidine 5'-phosphate (mutant D76C, pH 7.2, 25°C) [Yuan 2011]; 4500 mM-1 s-1 for orotidine 5'-phosphate (mutant D22G, pH 7.2, 25°C) [Yuan 2011]; 5100 mM-1 s-1 for orotidine 5'-phosphate (mutant L130M, pH 7.2, 25°C) [Yuan 2011]; 5900 mM-1 s-1 for orotidine 5'-phosphate (mutant V167N, pH 7.2, 25°C) [Yuan 2011]; 12000 mM-1 s-1 for orotidine 5'-phosphate (mutant Q201H, pH 7.2, 25°C) [Yuan 2011]; 15000 mM-1 s-1 for orotidine 5'-phosphate (mutant T80S, pH 7.2, 25°C) [Yuan 2011]; 15000 mM-1 s-1 for orotidine 5'-phosphate (wild-type, pH 7.2, 25°C) [Yuan 2011]
Specific activity in Escherichia coli: 220 µmol/min/mg [Donovan 1983]; same specific activity of native and selenomethionine-substituted ODCase [Harris 2000]
Variants in Escherichia coli: D22G (30% of wild-type activity) [Yuan 2011]; D71C (0.9% of wild-type activity) [Yuan 2011]; D76C (1.1% of wild-type activity) [Yuan 2011]; L130M (34% of wild-type activity) [Yuan 2011]; Q201H (80% of wild-type activity) [Yuan 2011]; T80S (100% of wild-type activity) [Yuan 2011]; V167N (39% of wild-type activity) [Yuan 2011]
Subunits in Escherichia coli: dimer (2 * 27000, SDS-PAGE) [Donovan 1983]; homodimer (dimer is composed of two alpha/beta-barrels with two shared active sites) [Harris 2000]; homodimer [Harris 2002]; dimer [Meza-Avina 2008]
Molecular weight in Escherichia coli: 27000 Da (2 * 27000, SDS-PAGE) [Donovan 1983]; 54000 Da (gel filtration) [Donovan 1983]
pH optimum in Escherichia coli: 7 (very sharp) [Harris 2000]; 7 (measurement of carbon isotope effects) [Wepukhulu 2008]
Temperature optimum in Escherichia coli: 25 °C (measurement of carbon isotope effects) [Wepukhulu 2008]
pH stability in Escherichia coli: 6 (26°C, 90 min, complete loss of activity. 35% loss of activity after 90 min in presence of azauridine) [Donovan 1983]; 7.8 (26°C, 90 min, 20% loss of activity) [Donovan 1983]
Thermal stability in Escherichia coli: 26 °C (pH 7.8, 90 min, 20% loss of activity) [Donovan 1983]
Crystal structure in Escherichia coli: complexed with the inhibitor 1-(5-phospho-beta-D-ribofuranosyl)barbituric acid [Harris 2000]; uncomplexed apoenzyme and complexed with 1-(5-phospho-beta-D-ribofuranosyl)barbituric acid [Harris 2002]
Cloning in Escherichia coli: expression in Escherichia coli NF 1830, expression of selenomethionine-substituted ODCase in Escherichia coli SO 6733 [Harris 2000]; expression in Escherichia coli [Harris 2002]; into the plasmid pCAL-n for expression in Escherichia XL1-Blue and BL21DE3 cells [Wepukhulu 2008]
Purification in Escherichia coli: using Affi-Gel Blue chromatography [Wepukhulu 2008]
Names used in Escherichia coli: ODCase [Meza-Avina 2008, Wepukhulu 2008]; Orotidine 5'-monophosphate decarboxylase [Meza-Avina 2008]; OMP decarboxylase [Wepukhulu 2008]; Orotidine-5'-monophosphate decarboxylase [Wepukhulu 2008]; PyrF [Yuan 2011]

References:
[Brown 1975] Brown, G.K.; Fox, R.M.; O'Sullivan, W.J. Interconversion of different molecular weight forms of human erythrocyte orotidylate decarboxylase (1975), J. Biol. Chem., 250, 7352-7358.
[Donovan 1983] Donovan, W.P.; Kushner, S.R. Purification and characterization of orotidine-5'-phosphate decarboxylase from Escherichia coli K-12 (1983), J. Bacteriol., 156, 620-624.
[Jones 1992] Jones, M.E. Orotidylate decarboxylase of yeast and man (1992), Curr. Top. Cell. Regul., 33, 331-342.
[Yablonski 1996] Yablonski, M.J.; Pasek, D.A.; Han, B.D.; Jones, M.E.; Traut, T.W. Intrinsic activity and stability of bifunctional human UMP synthase and its two separate catalytic domains, orotate phosphoribosyltransferase and orotidine-5'-phosphate decarboxylase (1996), J. Biol. Chem., 271, 10704-10708.
[Miller 2002] Miller, B.G.; Wolfenden, R. Catalytic proficiency: the unusual case of OMP decarboxylase (2002), Annu. Rev. Biochem., 71, 847-885.
[Harris 2000] Harris, P.; Poulsen, J.C.N.; Jensen, K.F.; Larsen, S. Structural basis for the catalytic mechanism of a proficient enzyme: orotidine 5'-monophosphate decarboxylase (2000), Biochemistry, 39, 4217-4224.
[Harris 2002] Harris, P.; Poulsen, J.C.N.; Jensen, K.F.; Larsen, S. Substrate binding induces domain movements in orotidine 5'-monophosphate decarboxylase (2002), J. Mol. Biol., 318, 1019-1029.
[Krungkrai 2004] Krungkrai, S.R.; Prapunwattana, P.; Horii, T.; Krungkrai, J. Orotate phosphoribosyltransferase and orotidine 5'-monophosphate decarboxylase exist as multienzyme complex in human malaria parasite Plasmodium falciparum (2004), Biochem. Biophys. Res. Commun., 318, 1012-1018.
[Krungkrai 2005] Krungkrai, S.R.; DelFraino, B.J.; Smiley, J.A.; Prapunwattana, P.; Mitamura, T.; Horii, T.; Krungkrai, J. A novel enzyme complex of orotate phosphoribosyltransferase and orotidine 5'-monophosphate decarboxylase in human malaria parasite Plasmodium falciparum: physical association, kinetics, and inhibition characterization (2005), Biochemistry, 44, 1643-1652.
[Wittmann 2007] Wittmann, J.G.; Rudolph, M.G. Pseudo-merohedral twinning in monoclinic crystals of human orotidine-5-monophosphate decarboxylase (2007), Acta Crystallogr. Sect. D, 63, 744-749.
[Krungkrai 2006] Krungkrai, S.R.; Tokuoka, K.; Kusakari, Y.; Inoue, T.; Adachi, H.; Matsumura, H.; Takano, K.; Murakami, S.; Mori, Y.; Kai, Y.; Krungkrai, J.; Horii, T. Crystallization and preliminary crystallographic analysis of orotidine 5-monophosphate decarboxylase from the human malaria parasite Plasmodium falciparum (2006), Acta Crystallogr. Sect. F, F62, 542-545.
[Tokuoka 2008] Tokuoka, K.; Kusakari, Y.; Krungkrai, S.R.; Matsumura, H.; Krungkrai, J.; Horii, T.; Inoue, T. Structural basis for the decarboxylation of orotidine 5-monophosphate (OMP) by Plasmodium falciparum OMP decarboxylase (2008), J. Biochem., 143, 69-78.
[Bello 2007] Bello, A.M.; Poduch, E.; Fujihashi, M.; Amani, M.; Li, Y.; Crandall, I.; Hui, R.; Lee, P.I.; Kain, K.C.; Pai, E.F.; Kotra, L.P. A potent, covalent inhibitor of orotidine 5-monophosphate decarboxylase with antimalarial activity (2007), J. Med. Chem., 50, 915-921.
[Langley 2008] Langley, D.B.; Shojaei, M.; Chan, C.; Lok, H.C.; Mackay, J.P.; Traut, T.W.; Guss, J.M.; Christopherson, R.I. Structure and inhibition of orotidine 5-monophosphate decarboxylase from Plasmodium falciparum (2008), Biochemistry, 47, 3842-3854.
[Poduch 2008] Poduch, E.; Wei, L.; Pai, E.F.; Kotra, L.P. Structural diversity and plasticity associated with nucleotides targeting orotidine monophosphate decarboxylase (2008), J. Med. Chem., 51, 432-438.
[Bello 2008] Bello, A.M.; Poduch, E.; Liu, Y.; Wei, L.; Crandall, I.; Wang, X.; Dyanand, C.; Kain, K.C.; Pai, E.F.; Kotra, L.P. Structure-activity relationships of C6-uridine derivatives targeting plasmodia orotidine monophosphate decarboxylase (2008), J. Med. Chem., 51, 439-448.
[Meza-Avina 2008] Meza-Avina, M.E.; Wei, L.; Buhendwa, M.G.; Poduch, E.; Bello, A.M.; Pai, E.F.; Kotra, L.P. Inhibition of orotidine 5-monophosphate decarboxylase and its therapeutic potential (2008), Mini Rev. Med. Chem., 8, 239-247.
[Kotra 2008] Kotra, L.P.; Pai, E.F. Inhibition of orotidine-5-monophosphate decarboxylase--discoveries and lessons (2008), Nucleic Acids Symp. Ser., 52, 85-86.
[Wepukhulu 2008] Wepukhulu, W.O.; Smiley, V.L.; Vemulapalli, B.; Smiley, J.A.; Phillips, L.M.; Lee, J.K. A substantial oxygen isotope effect at O2 in the OMP decarboxylase reaction: mechanistic implications (2008), Org. Biomol. Chem., 6, 4533-4541.
[Wittmann 2008] Wittmann, J.G.; Heinrich, D.; Gasow, K.; Frey, A.; Diederichsen, U.; Rudolph, M.G. Structures of the human orotidine-5-monophosphate decarboxylase support a covalent mechanism and provide a framework for drug design (2008), Structure, 16, 82-92.
[Meza-Avina 2010] Meza-Avina, M.E.; Wei, L.; Liu, Y.; Poduch, E.; Bello, A.M.; Mishra, R.K.; Pai, E.F.; Kotra, L.P. Structural determinants for the inhibitory ligands of orotidine-5'-monophosphate decarboxylase (2010), Bioorg. Med. Chem., 18, 4032-4041.
[Lewis 2011] Lewis, M.; Meza-Avina, M.E.; Wei, L.; Crandall, I.E.; Bello, A.M.; Poduch, E.; Liu, Y.; Paige, C.J.; Kain, K.C.; Pai, E.F.; Kotra, L.P. Novel interactions of fluorinated nucleotide derivatives targeting orotidine 5'-monophosphate decarboxylase (2011), J. Med. Chem., 54, 2891-2901.
[Huang 2011] Huang, S.; Wong, F.M.; Gassner, G.T.; Wu, W. Accelerated hydrolysis of alpha-halo and alpha-cyano pyridinium relative to uracil derivatives: a model for ODCase-catalyzed hydrolysis of 6-cyanoUMP (2011), Tetrahedron Lett., 52, 3960-3962.
[Takashima 2012] Takashima, Y.; Mizohata, E.; Krungkrai, S.R.; Fukunishi, Y.; Kinoshita, T.; Sakata, T.; Matsumura, H.; Krungkrai, J.; Horii, T.; Inoue, T. The in silico screening and X-ray structure analysis of the inhibitor complex of Plasmodium falciparum orotidine 5-monophosphate decarboxylase (2012), J. Biochem., 152, 133-138.
[Purohit 2012] Purohit, M.K.; Poduch, E.; Wei, L.W.; Crandall, I.E.; To, T.; Kain, K.C.; Pai, E.F.; Kotra, L.P. Novel cytidine-based orotidine-5-monophosphate decarboxylase inhibitors with an unusual twist (2012), J. Med. Chem., 55, 9988-9997.
[Yuan 2011] Yuan, J.; Cardenas, A.M.; Gilbert, H.F.; Palzkill, T. Determination of the amino acid sequence requirements for catalysis by the highly proficient orotidine monophosphate decarboxylase (2011), Protein Sci., 20, 1891-1906.
[Imprasittichail 2014] Imprasittichail, W.; Roytrakul, S.; Krungkrai, S.R.; Krungkrail, J. A unique insertion of low complexity amino acid sequence underlies protein-protein interaction in human malaria parasite orotate phosphoribosyltransferase and orotidine 5-monophosphate decarboxylase (2014), Asian Pac. J. Trop. Med., 7, 184-192 .
[Paojinda 2018] Paojinda, P.; Imprasittichai, W.; Krungkrai, S.R.; Palacpac, N.M.Q.; Horii, T.; Krungkrai, J. Bifunctional activity of fused Plasmodium falciparum orotate phosphoribosyltransferase and orotidine 5'-monophosphate decarboxylase (2018), Parasitol. Int., 67, 79-84 .